EC 2.4.1.115: anthocyanidin 3-O-glucosyltransferase (BRENDA) (part 1 of 2)
Reaction: UDP-D-glucose + an anthocyanidin = UDP + an anthocyanidin-3-O-beta-D-glucoside
Class: Transferases > Glycosyltransferases > Hexosyltransferases
Synonyms: 3-GT, 3GT, 3GT1, anthocyanidin 3-O-glucosyltransferase, anthocyanidin 3GT, anthocyanidin-3-O-glucosyltransferase, Ct3GT-A, EC 2.4.1.233, FaGT1, glucosyltransferase, uridine diphosphoglucose-anthocyanidin 3-O-, Ih3GT, L3GT, MrUFGT, pMdUFGT, UDP glucose-anthocyanidin 3-O-glucosyltransferase, UDP-glucose: anthocyanidin 3-O-glucosyltransferase, UDP-glucose: flavonoid 3-O-glucosyltransferase, UDP-glucose:anthocyanidin 3-O-beta-D-glucosyltransferase, UDP-glucose:anthocyanidin 3-O-glucosyltransferase, UDP-glucose:anthocyanidin/flavonol 3-O-glucosyltransferase, UDP-glucose:anthocyanin 3-O-glucosyltransferase, UDP-glucose:cyanidin 3-O-glucosyltransferase, UDP-glucose:cyanidin-3-O-glucosyltransferase, UDP-glucose:flavonoid 3-O-glucosyltransferase, UF3GT, UFGT, UGT78K1, UGT78K6
MetaCyc pathways: anthocyanidin modification (Arabidopsis); anthocyanin biosynthesis; anthocyanin biosynthesis (delphinidin 3-O-glucoside); anthocyanin biosynthesis (pelargonidin 3-O-glucoside); flavonol acylglucoside biosynthesis I - kaempferol derivatives; flavonol acylglucoside biosynthesis II - isorhamnetin derivatives; flavonol acylglucoside biosynthesis III - quercetin derivatives; kaempferol gentiobioside biosynthesis; kaempferol glycoside biosynthesis (Arabidopsis); kaempferol triglucoside biosynthesis; myricetin gentiobioside biosynthesis; quercetin gentiotetraside biosynthesis; quercetin glucoside biosynthesis (Allium); quercetin glycoside biosynthesis (Arabidopsis); quercetin triglucoside biosynthesis; rose anthocyanin biosynthesis II (via cyanidin 3-O-beta-D-glucoside); rutin biosynthesis; superpathway of anthocyanin biosynthesis (from cyanidin and cyanidin 3-O-glucoside)
KEGG pathways: Anthocyanin biosynthesis; Biosynthesis of secondary metabolites; Flavone and flavonol biosynthesis

Protein:
- Silene dioica, Daucus carota, Pericallis hybrida, Brassica oleracea, Vitis vinifera, Xanthisma gracile, Petunia x hybrida, Fragaria x ananassa, Solanum tuberosum, Medicago truncatula [Kamsteeg 1978, Petersen 1986, Ogata 1998, Saleh 1976, Do 1995, Saleh 1977, Jonsson 1984, Griesser 2008, Hu 2011, Carletti 2013]
- cv. Dutch Red Hybrid; Hippeastrum sp. [Hrazdina 1978]
- enzyme has activity of both EC 2.4.1.115 and EC 2.4.1.116; Rosa hybrid cultivar [Ogata 2005]
- expression in Escherichia coli; Petunia x hybrida [Yan 2005]
- tulip, var. Most Miles; Tulipa hybrid cultivar [Hrazdina 1978]
- A6N928 (cultivar Concord); Vitis labrusca [Hall 2012]
- Ct3GT-A (A4F1R4) (gene Ct3GT-A); Clitoria ternatea [Hiromoto 2013, Hiromoto 2015]
- D6MPF1 (Chinese bayberry, white cultivar Shuijing (SJ), red cultivar Dongkui (DK), dark red-purple cultivar Biqi (BQ)); Morella rubra [Niu 2010]
- E2IQH7; Freesia hybrid cultivar [Sui 2011]
- Ih3GT (Q5KTF3) (Hort. cv. Blue Diamond); Iris x hollandica [Yoshihara 2005]
- MdUFGT1-1 (C9K224) (cultivars with non-red, pale red and red apple skin); Malus domestica [Ban 2009]
- UFGT (P51094); Vitis vinifera [Ford 1998]
- UGT78K1 (D3Y5N8) (cultivar Clark line); Glycine max [Kovinich 2010]

Natural substrates and products:
- the enzyme catalyzes glucosyl transfer from UDP-glucose to anthocyanidins such as delphinidin; Clitoria ternatea [Hiromoto 2013, Hiromoto 2015]
- the principal, if not only, role of UDP-glucose:flavonoid 3-O-glucosyltransferase is to glucosylate anthocyanidins in red fruit ripening; Vitis vinifera [Ford 1998]
- UDP-alpha-D-glucose + cyanidin -> UDP + cyanidin 3-O-beta-D-glucoside (first step of a anthocyanin branch); Vitis vinifera [Do 1995]
- UDP-D-glucose + anthocyanidin -> UDP + anthocyanidin-3-O-beta-D-glucoside; Malus domestica [Ban 2009]
- UDP-D-glucose + delphinidin -> UDP + delphinidin-3-O-beta-D-glucoside; Clitoria ternatea [Hiromoto 2013, Hiromoto 2015]
- UDP-D-glucose + petunidin -> UDP + petunidin-3-O-beta-D-glucoside; Clitoria ternatea [Hiromoto 2015]
- UDP-glucose + delphinidin -> UDP + delphinidin 3-O-beta-D-glucoside (first step of a anthocyanin branch); Vitis vinifera [Do 1995]
- UDPglucose + anthocyanidin -> UDP + anthocyanidin-3-O-glucoside (involved in anthocyanine biosynthesis); Silene dioica [Kamsteeg 1978]

Substrates and products:
- identity of UDP glucose-anthocyanidin 3-O-glucosyltransferase and UDP glucose-flavonol 3-O-glucosyltransferase. The enzyme from wild-type or mutant plants glucosylates flavonols at higher rates than anthocyanidins; Petunia x hybrida [Jonsson 1984]
- no activity is observed for dihydroflavonol (dihydroquercetin), isoflavone (genistin, genistein and daidzein), (epi)-flavan-3-O-beta-Dl (catechin, epicatechin), 3-deoxyanthocyanidin (apigeninidin), flavonol conjugate (flavonol 3-O-beta-D-glucosides) and anthocyanins (anthocyanidin 3-O-beta-D-glucosides and cyanidin 3-O-beta-D-galactoside). Galactose can be transferred from UDP-galactose to the 3-position of cyanidin and delphinidin with low specificity relative to the analogous glucosyltransferase reactions; Glycine max [Kovinich 2010]
- no activity with kaempferol and quercetin; Vitis vinifera [Do 1995]
- no activity with: 3-hydroxyflavone, morin, catechin, epicatechin, naringenin, taxifolin, 5-hydroxyflavone, 7-hydroxyflavone, chrysin, apigenin, quercetin, kaempferol 3-O-glucoside, and anthocyanins. FaGT1 acts exclusively on anthocyanidins and flavonols in vitro. No product is formed when UDP-Gal and UDP-GlcUA are used as sugar donors with pelargonidin or quercetin as acceptor molecules; Fragaria x ananassa [Griesser 2008]
- no aglycosylation of apigenin, luteolin, naringenin and dihydroquercetin; Xanthisma gracile [Saleh 1977]
- no glycosylation of cyanidin 3-glucoside, cyanidin 3-sophoroside, cyanidin 3,4-diglucoside, apigenin, luteolin, naringenin and dihydroquercetin; Brassica oleracea [Saleh 1976]
- no substrate: anthocyanidin 3-O-glucoside; Rosa hybrid cultivar [Ogata 2005]
- the anthocyanidin- and flavonol-acceptor binding details are almost identical in the enzyme complex structures with anthocyanidin delphinidin and petunidin, and flavonol kaempferol, although the glucosylation activities against each acceptor are significantly different. The 3-hydroxyl groups of the acceptor substrates were located at hydrogen-bonding distances to the Nepsilon2 atom of the His17 catalytic residue, supporting a role for glucosyl transfer to the 3-hydroxyl groups of anthocyanidins and flavonols, substrate recognition, overview. The enzyme shows only low activity with flavonols, i.e. isorhamnetin, quercetin, kaempferol, and myricetin, cf. EC 2.4.1.91; Clitoria ternatea [Hiromoto 2015]
- the enzyme is not able to further glucosylate cyanidin 3-O-beta-D-glucoside and it could not use UDP-galactose as a donor substrate; Vitis labrusca [Hall 2012]
- the enzyme is responsible for a late step in anthocyanin biosynthesis; Vitis vinifera [Ford 1998]
- anthocyanidin + UDP-D-glucose -> anthocyanidin 5-O-glucoside + UDP; Rosa hybrid cultivar [Ogata 2005]
- anthocyanidin 5-O-glucoside + UDP-D-glucose -> anthocyanidin-3,5-O-diglucoside + UDP; Rosa hybrid cultivar [Ogata 2005]
- UDP-alpha-D-glucose + 3,7-dihydroxyflavone -> UDP + 3-[(beta-D-glucopyranosyl)oxy]-7-hydroxyflavone (about 10% of the activity with cyanidin); Fragaria x ananassa [Griesser 2008]
- UDP-alpha-D-glucose + cyanidin -> UDP + ?; Daucus carota, Pericallis hybrida [Petersen 1986, Ogata 1998]
- UDP-alpha-D-glucose + cyanidin -> UDP + cyanidin 3-O-beta-D-glucoside; Vitis vinifera, Brassica oleracea, Xanthisma gracile, Petunia x hybrida, Iris x hollandica [Ford 1998, Saleh 1976, Do 1995, Saleh 1977, Yan 2005, Yoshihara 2005]
- UDP-alpha-D-glucose + isorhamnetin -> UDP + isorhamnetin 3-O-beta-D-glucoside (about 25% of the activity with cyanidin); Fragaria x ananassa [Griesser 2008]
- UDP-alpha-D-glucose + kaempferol -> UDP + kaempferol 3-O-beta-D-glucoside (67% of the activity with cyanidin); Brassica oleracea [Saleh 1976]
- UDP-alpha-D-glucose + pelargonidin -> UDP + pelargonidin 3-O-beta-D-glucoside; Petunia x hybrida, Iris x hollandica [Yan 2005, Yoshihara 2005]
- UDP-alpha-D-glucose + pelargonidin -> UDP + pelargonidin 3-O-beta-D-glucoside (37% of the activity with cyanidin); Brassica oleracea [Saleh 1976]
- UDP-alpha-D-glucose + pelargonidin -> UDP + pelargonidin 3-O-beta-D-glucoside (72% of the activity with cyanidin); Vitis vinifera [Do 1995]
- UDP-alpha-D-glucose + quercetin -> UDP + quercetin 3-O-beta-D-glucoside (79% of the activity with cyanidin); Brassica oleracea [Saleh 1976]
- UDP-alpha-D-glucose + quercetin -> UDP + quercetin 3-O-beta-D-glucoside (no glucosylation with UDP-galactose, UDP-xylose, UDP-glucuronic acid, UDP-mannose, ADP-glucose, CDP-glucose, GDP-glucose or TDP-glucose); Vitis vinifera [Ford 1998]
- UDP-D-glucose + cyanidin -> UDP + cyanidin-3-O-beta-D-glucoside (17% of the activity with delphinidin); Clitoria ternatea [Hiromoto 2015]
- UDP-D-glucose + delphinidin -> UDP + delphinidin-3-O-beta-D-glucoside (best substrate); Clitoria ternatea [Hiromoto 2015]
- UDP-D-glucose + malvidin -> UDP + malvidin-3-O-beta-D-glucoside (87% of the activity with delphinidin); Clitoria ternatea [Hiromoto 2015]
- UDP-D-glucose + pelargonidin -> UDP + pelargonidin-3-O-beta-D-glucoside (29% of the activity with delphinidin); Clitoria ternatea [Hiromoto 2015]
- UDP-D-glucose + peonidin -> UDP + peonidin-3-O-beta-D-glucoside (77% of the activity with delphinidin); Clitoria ternatea [Hiromoto 2015]
- UDP-D-glucose + petunidin -> UDP + petunidin-3-O-beta-D-glucoside (72% of the activity with delphinidin); Clitoria ternatea [Hiromoto 2015]
- UDP-glucose + (2R,3R)-dihydroquercetin -> UDP + (2R,3R)-dihydroquercetin 3-O-beta-D-glucoside (worst substrate); Vitis labrusca [Hall 2012]
- UDP-glucose + anthocyanidin -> UDP + anthocyanidin-3-O-beta-D-glucoside; Solanum tuberosum [Hu 2011]
- UDP-glucose + cyanidin -> UDP + cyanidin-3-O-beta-D-glucoside; Glycine max, Vitis labrusca, Freesia hybrid cultivar [Kovinich 2010, Hall 2012, Sui 2011]
- UDP-glucose + delphinidin -> UDP + delphinidin 3-O-beta-D-glucoside; Vitis vinifera, Iris x hollandica [Ford 1998, Yoshihara 2005]
- UDP-glucose + delphinidin -> UDP + delphinidin 3-O-beta-D-glucoside (95% of the activity with cyanidin); Vitis vinifera [Do 1995]
- UDP-glucose + delphinidin -> UDP + delphinidin 3-O-glucoside (about 70% of the activity with cyanidin); Fragaria x ananassa [Griesser 2008]
- UDP-glucose + delphinidin -> UDP + delphinidin 3-O-glucoside (more slowly than cyanidin); Silene dioica [Kamsteeg 1978]
- UDP-glucose + delphinidin -> UDP + delphinidin-3-O-beta-D-glucoside; Vitis vinifera, Vitis labrusca [Ford 1998, Hall 2012]
- UDP-glucose + delphinidin -> UDP + delphinidin-3-O-beta-D-glucoside (when acceptor substrates are supplied below the inhibitory concentration of cyaniding, the enzyme demonstrates highest activity towards the anthocyanidin delphinidin); Glycine max [Kovinich 2010]
- UDP-glucose + fisetin -> UDP + fisetin-3-O-beta-D-glucoside (16% of the activity with cyanidin); Brassica oleracea [Saleh 1976]
- UDP-glucose + isorhamnetin -> UDP + isorhamnetin-3-O-beta-D-glucoside; Glycine max, Vitis labrusca [Kovinich 2010, Hall 2012]
- UDP-glucose + isorhamnetin -> UDP + isorhamnetin-3-O-beta-D-glucoside (56% of the activity with cyanidin); Brassica oleracea [Saleh 1976]
- UDP-glucose + kaempferol -> UDP + kaempferol-3-O-beta-D-glucoside (when acceptor substrates are supplied above the inhibitory concentration of cyanidin, the enzyme demonstrates highest activity for flavonols (quercetin, myricetin, and kaempferol)); Glycine max [Kovinich 2010]
- UDP-glucose + kaempferol -> UDP + kaempferol-3-O-beta-D-glucoside (worst substrate); Vitis labrusca [Hall 2012]
- UDP-glucose + malvidin -> UDP + malvidin 3-O-beta-D-glucoside; Vitis vinifera [Ford 1998]
- UDP-glucose + malvidin -> UDP + malvidin 3-O-beta-D-glucoside (10% of the activity with cyanidin); Vitis vinifera [Do 1995]
- UDP-glucose + malvidin -> UDP + malvidin 3-O-glucoside; Iris x hollandica [Yoshihara 2005]
- UDP-glucose + malvidin -> UDP + malvidin-3-O-beta-D-glucoside; Vitis vinifera, Glycine max [Ford 1998, Kovinich 2010]
- UDP-glucose + malvidin -> UDP + malvidin-3-O-beta-D-glucoside (10% of the activity with cyanidin); Brassica oleracea [Saleh 1976]
- UDP-glucose + malvidin -> UDP + malvidin-3-O-beta-D-glucoside (best substrate); Vitis labrusca [Hall 2012]
- UDP-glucose + myricetin -> UDP + myricetin-3-O-beta-D-glucoside (104% of the activity with cyanidin); Brassica oleracea [Saleh 1976]
- UDP-glucose + myricetin -> UDP + myricetin-3-O-beta-D-glucoside (when acceptor substrates are supplied above the inhibitory concentration of cyanidin , the enzyme demonstrates highest activity for flavonols (quercetin, myricetin, and kaempferol)); Glycine max [Kovinich 2010]
- UDP-glucose + pelargonidin -> UDP + pelargonidin 3-O-glucoside (about 90% of the activity with cyanidin); Fragaria x ananassa [Griesser 2008]
- UDP-glucose + pelargonidin -> UDP + pelargonidin 3-O-glucoside (more slowly than cyanidin); Silene dioica [Kamsteeg 1978]
- UDP-glucose + pelargonidin -> UDP + pelargonidin-3-O-beta-D-glucoside; Glycine max [Kovinich 2010]
- UDP-glucose + peonidin -> UDP + peonidin 3-O-beta-D-glucoside (52% of the activity with cyanidin); Vitis vinifera [Do 1995]
- UDP-glucose + peonidin -> UDP + peonidin-3-O-beta-D-glucoside; Iris x hollandica, Glycine max, Vitis labrusca [Yoshihara 2005, Kovinich 2010, Hall 2012]
- UDP-glucose + peonidin -> UDP + peonidin-3-O-beta-D-glucoside (42% of the activity with cyanidin); Brassica oleracea [Saleh 1976]
- UDP-glucose + petunidin -> UDP + petunidin-3-O-beta-D-glucoside; Glycine max [Kovinich 2010]
- UDP-glucose + quercetin -> UDP + quercetin-3-O-beta-D-glucoside (when acceptor substrates are supplied above the inhibitory concentration of cyanidin , the enzyme demonstrates highest activity for flavonols (quercetin, myricetin, and kaempferol)); Glycine max [Kovinich 2010]
- UDP-glucose + quercetin -> UDP + quercetin-3-O-beta-D-glucoside (while the recombinant enzyme preferentially glucosylates the 3 position of quercetin it is also able to glucosylate position 7 to a small extent in the early stages of the time course); Vitis labrusca [Hall 2012]
- UDPalpha-D-glucose + galangin -> UDP + galangin 3-O-bbeta-D-glucoside (about 15% of the activity with cyanidin); Fragaria x ananassa [Griesser 2008]
- UDPglucose + cyanidin -> UDP + cyanidin 3-O-beta-D-glucoside; Fragaria x ananassa [Griesser 2008]
- UDPglucose + cyanidin -> UDP + cyanidin 3-O-glucoside (best substrate); Silene dioica [Kamsteeg 1978]
- UDPglucose + fisetin -> UDP + fisetin 3-O-glucoside (about 10% of the activity with cyanidin); Fragaria x ananassa [Griesser 2008]
- UDPglucose + kaempferol -> UDP + kaempferol 3-O-glucoside (about 5% of the activity with cyanidin); Fragaria x ananassa [Griesser 2008]
- UDPglucose + malvidin -> UDP + malvidin 3-O-glucoside; Tulipa hybrid cultivar, Hippeastrum sp. [Hrazdina 1978]
- UDPglucose + malvidin -> UDP + malvidin 3-O-glucoside (about 20% of the activity with cyanidin); Fragaria x ananassa [Griesser 2008]
- UDPglucose + myricetin -> UDP + 3-O-glucoside myricetin (about 15% of the activity with cyanidin); Fragaria x ananassa [Griesser 2008]
- UDPglucose + peonidin -> UDP + peonidin 3-O-beta-D-glucoside (about 85% of the activity with cyanidin); Fragaria x ananassa [Griesser 2008]
- UDPglucose + petunidin -> UDP + petunidin 3-O-glucoside (about 35% of the activity with cyanidin); Fragaria x ananassa [Griesser 2008]
- UDPglucose + quercetin -> UDP + quercetin 3-O-glucoside (about 15% of the activity with cyanidin); Fragaria x ananassa [Griesser 2008]

Cofactors:
- no cofactors required; Pericallis hybrida [Ogata 1998]

Activators (+):
- 2-mercaptoethanol (detergent required for maximal activity); Silene dioica [Kamsteeg 1978]
- 2-Methoxyethanol (activation); Silene dioica [Kamsteeg 1978]
- cetrimide (activation); Silene dioica [Kamsteeg 1978]
- cysteine (detergent required for maximal activity); Silene dioica [Kamsteeg 1978]
- MrMYB1 transcription factor (strong correlation with anthocyanin content in ripe fruit, which is positively correlated with expression of the enzyme); Morella rubra [Niu 2010]
- Triton X-100 (activation); Silene dioica [Kamsteeg 1978]
- Tween 20 (detergent required for maximal activity); Silene dioica [Kamsteeg 1978]
- Tween 80 (detergent required for maximal activity); Silene dioica [Kamsteeg 1978]

Inhibitors (-):
- most of the activity is lost after ultrafiltration or (NH4)2SO4 precipitation, but it is restored or even enhanced by the addition of the ultrafiltrate or ascorbic acid to the assay. Other reducing agents are not able to replace ascorbic acid; Daucus carota [Petersen 1986]
- CaCl2 (2 mM, 18% inhibition); Silene dioica [Kamsteeg 1978]
- Cu2+ (0.01 mM, over 80% reduction in quercetin glucosylation activity); Vitis vinifera [Ford 1998]
- cyanidin; Daucus carota [Petersen 1986]
- cyanidin (above 0.25 mM); Brassica oleracea [Saleh 1976]
- cyanidin (above 0.25 mM, strong); Xanthisma gracile [Saleh 1977]
- cyanidin 3-O-beta-D-glucoside (5 mM, product inhibition); Brassica oleracea [Saleh 1976]
- HgCl2 (0.1 mM, 85% inhibition); Silene dioica [Kamsteeg 1978]
- Mn2+; Vitis vinifera [Ford 1998]
- NEM (1.25 mM, 30% inhibition); Silene dioica [Kamsteeg 1978]
- PCMB; Daucus carota [Petersen 1986]
- PCMB (1.25 mM, 93% inhhibition, 2-mercaptoethanol or cysteine restores activity); Silene dioica [Kamsteeg 1978]
- UDP-glucose; Daucus carota [Petersen 1986]
- Zn2+; Vitis vinifera [Ford 1998]
- ZnCl2 (2 mM, 22% inhibition); Silene dioica [Kamsteeg 1978]

Ki:
- 0.035 mM for cyanidin; Daucus carota [Petersen 1986]
- 1 mM for UDP-glucose; Daucus carota [Petersen 1986]

KM:
- 0.00216 mM for quercetin (in 100 mM Tris-HCl pH 8.0, at 30°C); Vitis labrusca [Hall 2012]
- 0.00479 mM for cyanidin (in 100 mM Tris-HCl pH 8.0, at 30°C); Vitis labrusca [Hall 2012]
- 0.015 mM for quercetin; Vitis vinifera [Ford 1998]
- 0.016 mM for delphinidin; Vitis vinifera [Ford 1998]
- 0.018 mM for cyanidin (pH 8.0. 30°C); Vitis vinifera [Do 1995]
- 0.028 mM for delphinidin (pH 8.0. 30°C); Vitis vinifera [Do 1995]
- 0.03 mM for cyanidin; Vitis vinifera [Ford 1998]
- 0.0357 mM for malvidin; Vitis vinifera [Ford 1998]
- 0.07 mM for cyanidin; Silene dioica [Kamsteeg 1978]
- 0.13 mM for delphinidin; Silene dioica [Kamsteeg 1978]
- 0.13 mM for pelargonidin; Silene dioica [Kamsteeg 1978]
- 0.174 mM for kaempferol (recombinant enzyme, at pH 8.0 and 30°C); Glycine max [Kovinich 2010]
- 0.2 mM for UDP-glucose; Pericallis hybrida [Ogata 1998]
- 0.33 mM for cyanidin; Pericallis hybrida, Xanthisma gracile [Ogata 1998, Saleh 1977]
- 0.4 mM for cyanidin (pH 6.5, 30°C); Brassica oleracea [Saleh 1976]
- 0.41 mM for UDPglucose; Silene dioica [Kamsteeg 1978]
- 0.5 mM for UDP-glucose; Xanthisma gracile [Saleh 1977]
- 0.51 mM for UDP-glucose (pH 6.5, 30°C); Brassica oleracea [Saleh 1976]
- 0.914 mM for UDP-glucose (in 100 mM Tris-HCl pH 8.0, at 30°C); Vitis labrusca [Hall 2012]
- 1.2 mM for UDP-glucose (pH 8.0. 30°C); Vitis vinifera [Do 1995]
- 1.9 mM for UDP-glucose; Vitis vinifera [Ford 1998]

kcat:
- 0.000113 s-1 for quercetin (in 100 mM Tris-HCl pH 8.0, at 30°C); Vitis labrusca [Hall 2012]
- 0.000247 s-1 for UDP-glucose (in 100 mM Tris-HCl pH 8.0, at 30°C); Vitis labrusca [Hall 2012]
- 0.000704 s-1 for cyanidin (in 100 mM Tris-HCl pH 8.0, at 30°C); Vitis labrusca [Hall 2012]
- 1.25 s-1 for kaempferol (recombinant enzyme, at pH 8.0 and 30°C); Glycine max [Kovinich 2010]

kcat/KM:
- 0.00027 mM-1 s-1 for UDP-glucose (in 100 mM Tris-HCl pH 8.0, at 30°C); Vitis labrusca [Hall 2012]
- 0.052 mM-1 s-1 for quercetin (in 100 mM Tris-HCl pH 8.0, at 30°C); Vitis labrusca [Hall 2012]
- 0.146 mM-1 s-1 for cyanidin (in 100 mM Tris-HCl pH 8.0, at 30°C); Vitis labrusca [Hall 2012]

Specific activity:
- 0.0252 µmol/min/mg; Silene dioica [Kamsteeg 1978]
- 0.06 µmol/min/mg; Brassica oleracea [Saleh 1976]
- 11.22 µmol/min/mg; Vitis vinifera [Do 1995]

Function:
- the structure of Ct3GT-A shows a common folding topology, the GT-B fold, comprised of two Rossmann-like beta/alpha/beta domains and a cleft located between the N- and C-domains containing two cavities that are used as binding sites for the donor (UDP-Glc) and acceptor substrates, structure-function relationship analysis, overview. The donor-binding site conserved as a UGT signature PSPG motif is located in the C-domain of Ct3GT-A, and the C-terminal helix comprising residues 431-445 participates in forming the N-domain after crossing the cleft. The acceptor-binding site is formed mostly by the residues from the N-domain. Besides the hydrophobic residues Phe12, Phe116, Trp135, Tyr145, Phe192 and Leu196, the hydrophilic residues Asn137, Asp181 and Asp367 are arranged to form the acceptor-binding site; Clitoria ternatea [Hiromoto 2013]
- evolution (conparison of structure and substrate specificity of UDP-glucose:anthocyanidin 3-O-glucosyltransferase, Ct3GT-A, from Clitoria ternatea and flavonoid glycosyltransferase, VvGT1, from Vitis vinifera detailed overview); Clitoria ternatea [Hiromoto 2013]
- malfunction (two wild-type plants and two independent mutants of Medicago truncatula with altered anthocyanin content in leaves are compared at metabolite profile, gene structure and enzyme transcript levels. Flavonoid profiles show conserved levels of dihydroflavonols, leucoanthocyanidins and flavonols, while anthocyanidin, anthocyanin and isoflavone levels are lower in the mutants (up to 90% less) compared with the wild-types, phenotypes, overview. The enzyme is downregulated in the mutants compared to wild-type); Medicago truncatula [Carletti 2013]
- metabolism (UDP-sugar biosynthetic pathway to cyanidin 3-galactoside biosynthesis, apple skin coloration with anthocyanin accumulation coincides with transcript levels for the enzyme); Malus domestica [Ban 2009]
- metabolism (anthocyanin biosynthesis, fruit color); Morella rubra [Niu 2010]
- metabolism (the enzyme catalyzes the first step in ternatin biosynthesis is the transfer of glucose from UDP-glucose to anthocyanidins such as delphinidin); Clitoria ternatea [Hiromoto 2013]
- metabolism (the enzyme has a role in anthocyanin glycoside biosynthesis in vitro); Freesia hybrid cultivar [Sui 2011]
- metabolism (the enzyme plays a role in anthocyanin accumulation in leaves); Medicago truncatula [Carletti 2013]

Expression:
- 17°C + UV-B radiation, 17°C without UV-B radiation, 27°C + UV-B radiation, 27°C without UV-B radiation; Malus domestica [Ban 2009]
- down-regulated (fruit bagging inhibits anthocyanin biosynthetic genes and expression of transcription factor MrMYB1, and subsequently anthocyanin accumulation, less colored cultivars contain a nonsense mutation in transcription factor MYB1); Morella rubra [Niu 2010]
- up-regulated (gene expression is highest 12 weeks after flowering in the exocarp); Vitis labrusca [Hall 2012]
- up-regulated (highest transcript level is found at 4.0 mg/l gibberelic acid treatment); Solanum tuberosum [Hu 2011]
- up-regulated (the more anthocyanin, the more strongly the enzyme is expressed, only expression in ripe fruit tissues, overexpression of transcription factor MrMYB1 stimulates anthocyanin accumulation); Morella rubra [Niu 2010]
- up-regulated (transcript level in the unpigmented buds is low, but increases during the pigment-accumulation stages and peaks in fully opened petals. Enzyme expression level is identical in red and pink petals and is lower in yellow petals, and rarely detectable in white petals); Freesia hybrid cultivar [Sui 2011]

Localisation:
- no activity in the vacuole; Tulipa hybrid cultivar, Hippeastrum sp. [Hrazdina 1978]
- cytosol; Tulipa hybrid cultivar, Hippeastrum sp. [Hrazdina 1978]
- soluble; Tulipa hybrid cultivar, Hippeastrum sp. [Hrazdina 1978]

Source tissue:
- barely expressed in root and leaf, not in stem; Morella rubra [Niu 2010]
- calyx; Silene dioica [Kamsteeg 1978]
- cell culture; Daucus carota, Vitis vinifera, Xanthisma gracile [Petersen 1986, Do 1995, Saleh 1977]
- embryo; Glycine max [Kovinich 2010]
- exocarp (pre-veraison exocarp); Vitis labrusca [Hall 2012]
- flower; Petunia x hybrida, Vitis labrusca [Jonsson 1984, Hall 2012]
- flower bud; Pericallis hybrida, Glycine max, Vitis labrusca [Ogata 1998, Kovinich 2010, Hall 2012]
- fruit (highly expressed only in ripe fruit tissue); Morella rubra [Niu 2010]
- fruit (skin); Malus domestica [Ban 2009]
- fruit (transcripts of FaGT1 are almost undetectable in green fruits. Gene expression increases dramatically in both turning and ripe red fruit, corresponding closely to the accumulation of anthocyanins during fruit ripening. The expression of FaGT1 is fruit associated and negatively regulated by auxin); Fragaria x ananassa [Griesser 2008]
- leaf; Tulipa hybrid cultivar, Hippeastrum sp., Glycine max, Vitis labrusca, Freesia hybrid cultivar, Medicago truncatula [Hrazdina 1978, Kovinich 2010, Hall 2012, Sui 2011, Carletti 2013]
- leaf (young rosette leaves); Silene dioica [Kamsteeg 1978]
- mesocarp; Vitis labrusca [Hall 2012]
- petal; Tulipa hybrid cultivar, Hippeastrum sp. [Hrazdina 1978]
- petal (expression is higher in all of the pigmented petals than in stems and leaves); Freesia hybrid cultivar [Sui 2011]
- petal (highest activity in petals of opening flowers of young plants); Silene dioica [Kamsteeg 1978]
- pod; Glycine max [Kovinich 2010]
- root; Glycine max [Kovinich 2010]
- seed coat; Glycine max [Kovinich 2010]
- seedling; Brassica oleracea [Saleh 1976]
- stem; Glycine max, Freesia hybrid cultivar [Kovinich 2010, Sui 2011]

Variants:
- two wild-type plants and two independent mutants of Medicago truncatula with altered anthocyanin content in leaves are compared at metabolite profile, gene structure and enzyme transcript levels. Flavonoid profiles show conserved levels of dihydroflavonols, leucoanthocyanidins and flavonols, while anthocyanidin, anthocyanin and isoflavone levels are lower in the mutants (up to 90% less) compared with the wild-types, phenotypes, overview. The enzyme is downregulated in the mutants compared to wild-type; Medicago truncatula [Carletti 2013]

Subunits:
- the structure of Ct3GT-A shows a common folding topology, the GT-B fold, comprised of two Rossmann-like beta/alpha/beta domains and a cleft located between the N- and C-domains containing two cavities that are used as binding sites for the donor (UDP-Glc) and acceptor substrate, structure-function relationship analysis, overview; Clitoria ternatea [Hiromoto 2013]
- x * 48043, calculated from amino acid sequence; Freesia hybrid cultivar [Sui 2011]
- x * 49240, calculated from amino acid sequence; Glycine max [Kovinich 2010]
- x * 49800, SDS-PAGE; Glycine max [Kovinich 2010]
- x * 49900, calculated from amino acid sequence; Solanum tuberosum [Hu 2011]
- x * 50000, SDS-PAGE; Iris x hollandica [Yoshihara 2005]
- x * 50100, calculated from amino acid sequence; Vitis labrusca [Hall 2012]
- dimer (2 * 60000, can exist as monomer or dimer, SDS-PAGE); Silene dioica [Kamsteeg 1978]
- monomer (1 * 60000, can exist as monomer or dimer, SDS-PAGE); Silene dioica [Kamsteeg 1978]

References:
[Hrazdina 1978] Hrazdina, G.; Wagner, G.J.; Siegelman, H.W. Subcellular localization of enzymes of anthocyanin biosynthesis in protoplasts (1978), Phytochemistry, 17, 53-56.
[Kamsteeg 1978] Kamsteeg, J.; van Brederode, J.; van Nigtevecht, G. Identification and properties of UDP-glucose: cyanidin-3-O-glucosyltransferase isolated from petals of the red campion (Silene dioica) (1978), Biochem. Genet., 16, 1045-1058.
[Ford 1998] Ford, C.M.; Boss, P.K.; Hoj, P.B. Cloning and characterization of Vitis vinifera UDP-glucose:flavonoid 3-O-glucosyltransferase, a homolog of the enzyme encoded by the maize bronze-1 locus that may primarily serve to glucosylate anthocyanidins in vivo (1998), J. Biol. Chem., 273, 9224-9233.
[Petersen 1986] Petersen, M.; Seitz, H.U. UDP-glucose:cyanidin 3-O-glucosyltransferase in anthocyanin-containing cell cultures from Daucus carota L (1986), J. Plant Physiol., 125, 383-390.
[Ogata 1998] Ogata, J.; Teramoto, S.; Yoshitama, K. Isolation and characterization of UDP-glucose:cyanidin 3-O-glucosyltransferase from the flower buds of Senecio hybridus (1998), J. Plant Res., 111, 213-216.
[Saleh 1976] Saleh, N.A.M.; Poulton, J.E.; Grisebach, H. UDP-glucose: cyanidin 3-O-glucosyltransferase from red cabbage seedlings (1976), Phytochemistry, 15, 1865-1868.
[Do 1995] Do, C.B.; Cormier, F.; Nicolas, Y. Isolation and characterization of a UDP-glucose:cyanidin 3-O-glucosyltransferase from grape cell suspension cultures (Vitis vinifera) (1995), Plant Sci., 112, 43-51.
[Saleh 1977] Saleh, N.A.M.; Fritsch, H.; Witkop, P.; Grisebach, H. UDP-glucose:cyanidin 3-O-glucosyltransferase from cell cultures of Haplopappus gracilis (1977), Planta, 133, 41-45.
[Jonsson 1984] Jonsson, L.M.V.; Aarsman, M.E.G.; Bastiaannet, J.; Donker-Koopman, W.E.; Gerats, A.G.M.; Schram, A.W. Common identity of UDP glucose-anthocyanidin 3-O-glucosyltransferase and UDP glucose-flavonol 3-O-glucosyltransferase in flowers of Petunia hybrida (1984), Z. Naturforsch. C, 39, 559-567.
[Yan 2005] Yan, Y.; Chemler, J.; Huang, L.; Martens, S.; Koffas, M.A.G. Metabolic engineering of anthocyan biosynthesis in Escherichia coli (2005), Appl. Environ. Microbiol., 71, 3617-3623.
[Ogata 2005] Ogata, J.; Kanno, Y.; Itoh, Y.; Tsugawa, H.; Suzuki, M. Plant biochemistry: Anthocyanin biosynthesis in roses (2005), Nature, 435, 757-758.
[Yoshihara 2005] Yoshihara, N.; Imayama, T.; Fukuchi-Mizutani, M.; Okuhara, H.; Tanaka, Y.; Ino, I.; Yabuya, T. cDNA cloning and characterization of UDP-glucose: Anthocyanidin 3-O-glucosyltransferase in Iris hollandica (2005), Plant Sci., 169, 496-501.
[Griesser 2008] Griesser, M.; Hoffmann, T.; Bellido, M.L.; Rosati, C.; Fink, B.; Kurtzer, R.; Aharoni, A.; Munoz-Blanco, J.; Schwab, W. Redirection of flavonoid biosynthesis through the down-regulation of an anthocyanidin glucosyltransferase in ripening strawberry fruit (2008), Plant Physiol., 146, 1528-1539.
[Ban 2009] Ban, Y.; Kondo, S.; Ubi, B.E.; Honda, C.; Bessho, H.; Moriguchi, T. UDP-sugar biosynthetic pathway: contribution to cyanidin 3-galactoside biosynthesis in apple skin (2009), Planta, 230, 871-881.
[Niu 2010] Niu, S.S.; Xu, C.J.; Zhang, W.S.; Zhang, B.; Li, X.; Lin-Wang, K.; Ferguson, I.B.; Allan, A.C.; Chen, K.S. Coordinated regulation of anthocyanin biosynthesis in Chinese bayberry (Myrica rubra) fruit by a R2R3 MYB transcription factor (2010), Planta, 231, 887-899.
[Hu 2011] Hu, C.; Gong, Y.; Jin, S.; Zhu, Q. Molecular analysis of a UDP-glucose: flavonoid 3-O-glucosyltransferase (UFGT) gene from purple potato (Solanum tuberosum) (2011), Mol. Biol. Rep., 38, 561-567.
[Kovinich 2010] Kovinich, N.; Saleem, A.; Arnason, J.T.; Miki, B. Functional characterization of a UDP-glucose:flavonoid 3-O-beta-D-glucosyltransferase from the seed coat of black soybean (Glycine max (L.) Merr.) (2010), Phytochemistry, 71, 1253-1263.
[Hall 2012] Hall, D.; Yuan, X.X.; Murata, J.; De Luca, V. Molecular cloning and biochemical characterization of the UDP-glucose: flavonoid 3-O-beta-D-glucosyltransferase from Concord grape (Vitis labrusca) (2012), Phytochemistry, 74, 90-99.
[Sui 2011] Sui, X.; Gao, X.; Ao, M.; Wang, Q.; Yang, D.; Wang, M.; Fu, Y.; Wang, L. cDNA cloning and characterization of UDP-glucose: anthocyanidin 3-O-glucosyltransferase in Freesia hybrida (2011), Plant Cell Rep., 30, 1209-1218.
[Hiromoto 2013] Hiromoto, T.; Honjo, E.; Tamada, T.; Noda, N.; Kazuma, K.; Suzuki, M.; Kuroki, R. Crystal structure of UDP-glucose:anthocyanidin 3-O-glucosyltransferase from Clitoria ternatea (2013), J. Synchrotron Radiat., 20, 894-898.
[Carletti 2013] Carletti, G.; Lucini, L.; Busconi, M.; Marocco, A.; Bernardi, J. Insight into the role of anthocyanin biosynthesis-related genes in Medicago truncatula mutants impaired in pigmentation in leaves (2013), Plant Physiol. Biochem., 70, 123-132.
[Hiromoto 2015] Hiromoto, T.; Honjo, E.; Noda, N.; Tamada, T.; Kazuma, K.; Suzuki, M.; Blaber, M.; Kuroki, R. Structural basis for acceptor-substrate recognition of UDP-glucose: anthocyanidin 3-O-glucosyltransferase from Clitoria ternatea (2015), Protein Sci., 24, 395-407.